MNXR206565: reaction in the MetaNetX namespace

Reaction: cyclic 3-Hydroxymelatonin = Melatonin radical
Not balanced or not checked.

The same reaction in each source database:
- VMH RE2746C: melatonin radical => h + cyclic 3-hydroxymelatonin
